Drug: Shimbuto extract (JP18)
KEGG drug D06995
Also called: Shimbuto

[Properties]
Component: Poria sclerotium, Peony root, Ginger, Processed aconite root, (Atractylodes rhizome | Atractylodes lancea rhizome)

[Efficacy]
Antidiarrheal, Antihypertensive, Anti-inflammatory, Antipruritic, Stomachic

[Classification]
Therapeutic category of drugs in Japan > 5  Crude drugs and Chinese medicine formulations > 52  Traditional Chinese medicines > 520  Traditional Chinese medicines > 5200  Traditional Chinese medicines
Risk category of Japanese OTC drugs > Second-class OTC drugs > TCM formulas > Shimbuto
Traditional Chinese Medicine in Japan > Formulas > Formulas for warming the interior > Formulas for warming the interior
Traditional Chinese Medicine in Japan > Formulas > Formulas for dampness > Diuretic formulas
Drugs listed in the Japanese Pharmacopoeia > Crude drugs

[Comment]
Therapeutic category: 5200
Product: D06995<JP>

[Cross-references]
PubChem: 51091337
